Transport Inner Membrane in Escherichia coli CFT073
Subsystem of ic_1306, a genome-scale metabolic model of Escherichia coli CFT073. It holds 13 reactions and 8 genes.

1. Tartrate facilitated transport periplasm
   L-tartrate [periplasm] <=> L-tartrate [cytosol]
   MetaNetX MNXR104724

2. Aminoimidazole riboside facilitated transport periplasm
   Aminoimidazole-riboside [periplasm] <=> Aminoimidazole-riboside [cytosol]
   MetaNetX MNXR95648

3. L cystine uptake via ABC system periplasm, EC 3.6.3.21
   ATP [cytosol] + L Cystine [periplasm] + H2O [cytosol] => ADP [cytosol] + L Cystine [cytosol] + H+ [cytosol] + Phosphate [cytosol]
   MetaNetX MNXR97003

4. Phosphoenolpyruvate phosphate antiporter periplasm
   Phosphoenolpyruvate [periplasm] + Phosphate [cytosol] => Phosphoenolpyruvate [cytosol] + Phosphate [periplasm]
   Genes: C_RS24570
   MetaNetX MNXR102490

5. Cellobiose transport via PEPPyr  periplasm
   Cellobiose [periplasm] + Phosphoenolpyruvate [cytosol] => Cellobiose 6 phosphate [cytosol] + Pyruvate [cytosol]
   Genes: C_RS09205 and C_RS09210 and C_RS09215
   MetaNetX MNXR96759

6. Salicin transport via PEPPyr  periplasm
   Phosphoenolpyruvate [cytosol] + Salicin [periplasm] => Pyruvate [cytosol] + Salicin 6-phosphate [cytosol]
   Genes: C_RS09205 and C_RS09210 and C_RS09215
   MetaNetX MNXR104266

7. Salmochelin S4 transport via ABC system periplasm
   ATP [cytosol] + H2O [cytosol] + Salmochelin-S4 [cytosol] => ADP [cytosol] + H+ [cytosol] + Phosphate [cytosol] + Salmochelin-S4 [periplasm]
   Genes: C_RS05880
   MetaNetX MNXR104260

8. D Glycerate 2 phosphate phosphate antiporter periplasm
   D-Glycerate 2-phosphate [periplasm] + Phosphate [cytosol] => D-Glycerate 2-phosphate [cytosol] + Phosphate [periplasm]
   Genes: C_RS24570
   MetaNetX MNXR94825

9. Oxaloacetate transport via proton symport 2 H  periplasm
   2 H+ [periplasm] + Oxaloacetate [periplasm] => 2 H+ [cytosol] + Oxaloacetate [cytosol]
   Genes: C_RS20510
   MetaNetX MNXR102101

10. 3 Phospho D glycerate phosphate antiporter periplasm
   3-Phospho-D-glycerate [periplasm] + Phosphate [cytosol] => 3-Phospho-D-glycerate [cytosol] + Phosphate [periplasm]
   Genes: C_RS24570
   MetaNetX MNXR94972

11. Enterochelin transport2 via ABC system periplasm
   ATP [cytosol] + Enterochelin [cytosol] + H2O [cytosol] => ADP [cytosol] + Enterochelin [periplasm] + H+ [cytosol] + Phosphate [cytosol]
   Genes: C_RS05880
   MetaNetX MNXR99542

12. Deoxy D ribose transport via proton symport periplasm
   Deoxyribose [periplasm] + H+ [periplasm] <=> Deoxyribose [cytosol] + H+ [cytosol]
   Genes: C_RS01535
   MetaNetX MNXR97784

13. 4 hydroxyphenylacetate transport in via proton symport periplasm
   4-Hydroxyphenylacetate [periplasm] + H+ [periplasm] => 4-Hydroxyphenylacetate [cytosol] + H+ [cytosol]
   Genes: C_RS13230
   MetaNetX MNXR95020